TIMM8A: pathway-derived functional interactions
Reactome functional interaction network. Organism: Homo sapiens.

- TIMM8A is acted on by [expression control] PAX5.
- TIMM8A is functionally linked, without direction, to [same complex] TIMM13.